Relations of Homo sapiens HNRNPA3P1 in Comparative Toxicogenomics Database, through Pathway Commons
Pathway Commons computed the links between genes from records about chemicals. Many just mean that two genes share a chemical or a treatment in the cited papers.

HNRNPA3P1 is affected by CGP 52608 [PMID 28238834]; all-trans-retinoic acid [PMID 15498508]; benzo[a]pyrene [PMID 27901495]; hydrogen peroxide [PMID 20044591]; mancozeb [PMID 33396126]; menadione [PMID 20044591]; tamibarotene [PMID 15498508].
HNRNPA3P1 is in a complex with RORA.